Pathway figure: Molecular interaction map displaying the functional interaction of genes in the MEK/ERK output profile with established roles in ERK signaling
Paper: V600EBRAF is associated with disabled feedback inhibition of RAF–MEK signaling and elevated transcriptional output of the pathway. Christine A. Pratilas, et al. Proc Natl Acad Sci U S A. 2009 Mar 17;106(11):4519-4524. PMC2649208, Fig. 2
Possible Homo sapiens genes, matched automatically to the figure's text: CBL, GRB2, PLK3, FOSL1, IER3, MYC, EGR1, ETV1, ETV4, ETV5, CCND1, SPRY2, FOS, DUSP6, DUSP4, SPRY4, SPRED2

Caption: A molecular interaction map displaying the functional interaction of genes in the MEK/ERK output profile with established roles in ERK signaling. A molecular interaction map was constructed for major constituents of the RAS/RAF/MEK/ERK signaling pathway and downstream effectors. The genes in the output profile that have established functional relationships to ERK signaling are indicated by gray shading, with the nature of their relationship (i.e., direct phosphorylation, transcriptional activation) indicated by using the symbols described by Pommier and colleagues () and shown in the legend.
